SRY (sex determining region Y)
Homo sapiens, CollecTRI

Content: signed transcription factor to target gene interactions collected from curated and text-mined resources

Activated targets (8):
- AGT (angiotensinogen): ExTRI, NTNU curated; PMID 19809364
- CBLN4 (cerebellin 4 precursor): GEREDB; PMID 19211811
- CYP4V2 (cytochrome P450 family 4 subfamily V member 2): ExTRI, NTNU curated; PMID 7958928
- ETV2 (ETS variant transcription factor 2): ExTRI, NTNU curated, TRRUST; PMID 22613723
- FOSL1 (FOS like 1, AP-1 transcription factor subunit): ExTRI, GEREDB; PMID 8183916
- NWD1 (NACHT and WD repeat domain containing 1): GOA; PMID 24681825
- SOX9 (SRY-box transcription factor 9): ExTRI, GEREDB, NTNU curated, TRRUST; PMID 11980203, 12606390, 15680367, 16185683, 18454134, 18823970, 19269320, 19513096, 19616114, 19753101, 21408189, 21412441 and 2 more
- WDR5 (WD repeat domain 5): ExTRI, TRRUST; PMID 22523547

Repressed targets (1):
- CTNNB1 (catenin beta 1): ExTRI, NTNU curated; PMID 22523547

Targets with no sign in the literature, counted as activated by default (33):
- KLK3 (kallikrein related peptidase 3): ExTRI; PMID 11585838
- AR (androgen receptor): ExTRI; PMID 11585838
- CSNK1A1 (casein kinase 1 alpha 1): ExTRI; PMID 24407731
- COL4A2 (collagen type IV alpha 2 chain): ExTRI; PMID 17525254
- MSH4 (mutS homolog 4): GEREDB; PMID 11553915
- ESR1 (estrogen receptor 1): ExTRI; PMID 12659635
- NFAT5 (nuclear factor of activated T cells 5): ExTRI; PMID 24407731
- FN1 (fibronectin 1): ExTRI; PMID 24407731
- AMH (anti-Mullerian hormone): ExTRI; PMID 10741423, 13678390, 18445271
- TH (tyrosine hydroxylase): ExTRI, TRRUST; PMID 15464265, 19809364, 20124442, 22568433
- SRY (sex determining region Y): ExTRI; PMID 15385158, 16182245, 23102581
- THOP1 (thimet oligopeptidase 1): ExTRI; PMID 12911328
- ACE2 (angiotensin converting enzyme 2): ExTRI; PMID 19809364
- ACE (angiotensin I converting enzyme): ExTRI; PMID 19809364
- SOX17 (SRY-box transcription factor 17): ExTRI; PMID 12890561
- SGF29 (SAGA complex associated factor 29): ExTRI; PMID 23893245
- MACC1 (MET transcriptional regulator MACC1): ExTRI; PMID 24407731
- SDC4 (syndecan 4): ExTRI; PMID 24558194
- HSPA1A (heat shock protein family A (Hsp70) member 1A): ExTRI; PMID 15680367
- NFKBIB (NFKB inhibitor beta): ExTRI, TRRUST; PMID 12475944
- MAOA (monoamine oxidase A): ExTRI; PMID 19661285
- DAZ1 (deleted in azoospermia 1): GEREDB; PMID 19072570
- NTF3 (neurotrophin 3): ExTRI; PMID 21508350
- GHRHR (growth hormone releasing hormone receptor): ExTRI; PMID 20005972
- RGN (regucalcin): ExTRI; PMID 18442420
- PROM1 (prominin 1): TRRUST; PMID 21947321
- SERBP1 (SERPINE1 mRNA binding protein 1): ExTRI; PMID 24407731
- TCF21 (transcription factor 21): ExTRI; PMID 21637323
- WNT4 (Wnt family member 4): ExTRI; PMID 16571910
- HNF4A (hepatocyte nuclear factor 4 alpha): ExTRI; PMID 18598779
- HPGDS (hematopoietic prostaglandin D synthase): ExTRI; PMID 17277314
- WT1 (WT1 transcription factor): ExTRI; PMID 16571910
- NPR1 (natriuretic peptide receptor 1): ExTRI; PMID 12095686
